Possible Homo sapiens genes, matched automatically to the figure's text: ATP8A2, FZD4, NMUR1, LPAR3, LGR6, MRGPRX3, MRGPRX4, GPR151, OXER1, GPRC6A, MRGPRX1, VN1R17P, GPR166P, GRM1, GRM2, GRM3, GRM4, GRM5, GRM6, GRM7, GRM8, CASR, GABBR1, GABBR2, GPR156, GPR158, GPR179, GPRC5A, GPRC5B, GPRC5C, GPRC5D, HSPG2, PLCE1, PLCZ1, PLCB1, PLCB2, PLCB3, PLCB4, PLCD1, PLCD3, PLCD4, PLCG1, PLCG2, ANO1, FGFR3, MAPK1, MAPK3, MAPK11, MAPK12, MAPK13, MAPK14, MAPK8, MAPK9, MAPK10, PIK3CA, PIK3CB, PIK3CD, PIK3CG, PIK3R3, PIK3R4, PIK3R5, PIK3R6, PIK3R1, PIK3R2, EPHB2, AKT1, AKT2, AKT3, NFKB1, TGFB1, TGFB2, TGFB3, RAPGEF3, CAMP

Caption: ANO1 in different tissues and its role in diseases. ANO1 is widely expressed across various tissues, and its dysfunction and dysregulation can impact multiple system functions, including the respiratory, circulatory, digestive, and nervous systems. Furthermore, it is closely associated with the onset and progression of tumors. (A) In secretory epithelia cells (e.g. airway epithelium cells, Intestinal epithelium), ANO1 and CFTR are localized to the apical membrane. Activation of ANO1 facilitates the transepithelial secretion of Cl− and HCO3 − into the lumen. Adenosine Triphosphate (ATP) and other ligands activates G protein-coupled receptors (GPCRs), leading to the activation of phospholipase C (PLC), which breaks down membrane phospholipid phosphatidylinositol-4,5-bisphosphate (PIP2) into Inositol 1,4,5-trisphosphate (IP3). IP3 induces Ca2+ release from the endoplasmic reticulum, elevating intracellular Ca2+ levels and subsequently activating ANO1. In airway epithelial cells, activation of GPCRs stimulates adenylate cyclase (ADCY), which generates cAMP and subsequently activating the cystic fibrosis transmembrane conductance regulator (CFTR). ANO1 and CFTR work synergistically in Cl- secretion, with their interaction involving functional crosstalk mediated by Ca2+-sensitive adenylate cyclase 1 (ADCY1). (B) In smooth muscle cells, angiotensin II (AngII), serotonin (5-HT), and other ligands activate GPCRs, stimulating Ca2+ release from the endoplasmic reticulum. This leads to Cl− efflux through ANO1, resulting in membrane depolarization and facilitating Ca2+ influx through voltage-gated Ca2+ channels (VGCCs), ultimately inducing smooth muscle cell depolarization and contraction. Additionally, AngII can enhance ANO1 expression on the membrane through the PI3K/Akt signaling pathway. (C) In neuronal cells, inflammatory mediators increase intracellular Ca2+, activating ANO1 and inducing Cl- efflux and neuronal depolarization, which contributes to neuropathic pain. The functional interaction between Transient receptor potential vanilloid 1 (TRPV1) and ANO1 also plays a role in nociception, as both TRPV1 and ANO1 can be activated by heat and capsaicin. (D) In tumor cells, ANO1 participates in various signaling pathways, including the EGFR, CaMKII, TGF-β, and NF-κB pathways, playing a critical role in tumor cell proliferation, invasion, and metastasis
Paper: ANO1: central role and clinical significance in non-neoplastic and neoplastic diseases. Yanghao Hu, et al. Front Immunol. 2025;16(NA). PMC12067801, F3
Pathway figure: ANO1 in different tissues and its role in diseases
